Relations of Homo sapiens GDP(3-) in Recon X, through Pathway Commons
These relations were computed from reaction records, so a cited paper may support only one of the underlying steps.

GDP(3-) is produced from GTP(4-) [PMID 12234496, 12600208]; adenosine 5'-monophosphate [PMID 9434148, 11485571]; guanosine 5'-monophosphate(2-) [PMID 17727616]; water [PMID 12234496, 12600208].
GDP(3-) is used to produce ADP [PMID 9099850, 15242782]; ATP(4-) [PMID 177353, 211390, 6248551, 8663313, 17727616]; GTP(4-) [PMID 9099850, 15242782]; adenosine 5'-monophosphate [PMID 9434148, 11485571]; guanosine 5'-monophosphate(2-) [PMID 177353, 211390, 6248551, 8663313, 9556635, 10400613 and 12 more].
GDP(3-) reacts with ADP [PMID 9434148, 11485571, 17727616]; ATP(4-) [PMID 9099850, 15242782]; water [PMID 12234496, 12600208].